BANF1: pathway-derived functional interactions
Reactome functional interaction network. Organism: Homo sapiens.

BANF1 is acted on by [catalysis] ANKLE2, PPP2CA, PPP2R1A, PPP2R2A, VRK1.
BANF1 is functionally linked, without direction, to [same complex, same reaction, shared input] KPNA1.
BANF1 is functionally linked, without direction, to [same complex, shared input] AAAS, EMD, HMGA1, NDC1, NUP107, NUP133, NUP153, NUP155, NUP160, NUP188, NUP205, NUP210, NUP214, NUP35, NUP37, NUP42, NUP43, NUP50, NUP54, NUP58, NUP62, NUP85, NUP88, NUP93, NUP98, POM121, POM121C, PPIA, PSIP1, RAE1, RANBP2, SEC13, SEH1L, TPR.
BANF1 is functionally linked, without direction, to [shared input] LMNA, XRCC5, XRCC6.
BANF1 is inhibited by (-) [inhibition, same complex, shared input] APOBEC3G.